GALNT2 (Homo sapiens): relations recorded in Recon X
These relations were computed from reaction records, so a cited paper may support only one of the underlying steps.

GALNT2 catalyses a step that follows the step catalysed by SLC35A2 [PMID 8889805, 9010752, 9399569, 9562625, 9765313, 10767557 and 5 more].
GALNT2 catalyses a step that precedes the step catalysed by C1GALT1 [PMID 9765313, 10767557, 11677243, 12417297, 12507512, 12634319 and 1 more]; ENTPD4 [PMID 9556635, 9765313, 10393803, 10767557, 10858452, 12417297 and 3 more]; GCNT1 [PMID 9765313, 9915862, 10767557, 12417297, 12507512, 12634319 and 1 more]; ST6GALNAC1 [PMID 9765313, 10767557, 12417297, 12507512, 12634319, 15147861].
GALNT2 controls consumption of UDP-N-acetyl-D-galactosamine(2-) [PMID 9295285, 9394011, 9765313, 10767557, 12417297, 12507512 and 3 more].
GALNT2 controls production of Tn antigen [PMID 9765313, 10767557, 12417297, 12507512, 12634319, 15147861]; UDP(3-) [PMID 9295285, 9394011, 9765313, 10767557, 12417297, 12507512 and 3 more].